Organism: Homo sapiens

Complexes listed under this subunit:
1. [this subunit] x4 [PDB; PDB:4nxu, PDB:4nxv, PDB:5x9c, PDB:4nxt]

Subunit: MIEF1